Arg/N-end rule pathway (eukaryotic) (MetaCyc pathway; reactions matched in BKMS-react)

- N-terminal methionine Nalpha-acetyltransferase NatB (EC 2.3.1.254) [Homo sapiens NAA20; Mus musculus Naa20; Saccharomyces cerevisiae S288C NAT3; Arabidopsis thaliana NAA20; Bacillus subtilis subsp. subtilis str. 168 huaK]: acetyl-CoA + an N-terminal L-methionyl-L-asparaginyl-[protein] = an N-terminal Nalpha-acetyl-L-methionyl-L-asparaginyl-[protein] + CoA
   note: natural substrates, protein
   ids: MetaCyc RXN-17850; BRENDA BR51857
- N-terminal methionine Nalpha-acetyltransferase NatB (EC 2.3.1.254) [Homo sapiens NAA20; Mus musculus Naa20; Saccharomyces cerevisiae S288C NAT3; Arabidopsis thaliana NAA20; Bacillus subtilis subsp. subtilis str. 168 huaK]: acetyl-CoA + an N-terminal L-methionyl-L-glutaminyl-[protein] = an N-terminal Nalpha-acetyl-L-methionyl-L-glutaminyl-[protein] + CoA
   note: natural substrates, protein
   ids: MetaCyc RXN-17851; BRENDA BR51858
- protein N-terminal asparagine amidohydrolase (EC 3.5.1.121) [Homo sapiens NTAN1; Mus musculus Ntan1; Arabidopsis thaliana NTAN1]: L-Asparaginyl-protein + H2O <=> L-Aspartyl-protein + Ammonia
   note: natural substrates, protein
   ids: MetaCyc RXN-17849; BRENDA BR51897
- protein N-terminal glutamine amidohydrolase (EC 3.5.1.122) [Homo sapiens NTAQ1; Mus musculus Ntaq1; Arabidopsis thaliana NTAQ1]: L-Glutaminyl-peptide + H2O <=> L-Glutamyl-protein + Ammonia
   note: natural substrates, protein
   ids: MetaCyc RXN-17879; BRENDA BR51898
- methionyl aminopeptidase (EC 3.4.11.18) [Homo sapiens METAP1, METAP1D, METAP2, RNPEPL1; Mus musculus Metap1, Metap1d, Metap2, Rnpepl1; Saccharomyces cerevisiae S288C MAP1, MAP2; Escherichia coli K-12 map; Arabidopsis thaliana MAP1A, MAP1B, MAP1C, MAP1D, MAP2A, MAP2B; Bacillus subtilis subsp. subtilis str. 168 map, mapB]: N-terminal-L-methionyl-L-cysteinyl-[protein] + H2O = N-terminal L-cysteinyl-[protein] + L-methionine
   note: natural substrates, protein
   ids: MetaCyc RXN-17874
- no enzyme assigned: N-terminal L-cysteinyl-[protein] + hydrogen peroxide = N-terminal 3-sulfeno-L-alanyl-[protein] + H2O
   note: natural substrates, protein
   ids: MetaCyc RXN-17881
- no enzyme assigned: N-terminal 3-sulfeno-L-alanyl-[protein] + hydrogen peroxide = N-terminal 3-sulfino-L-alanyl-[protein] + H2O
   note: natural substrates, protein
   ids: MetaCyc RXN-17882
- no enzyme assigned: N-terminal 3-sulfino-L-alanyl-[protein] + hydrogen peroxide = N-terminal 3-sulfo-L-alanyl-[protein] + H2O + H+
   note: natural substrates, protein
   ids: MetaCyc RXN-17883
- arginyltransferase (EC 2.3.2.8) [Homo sapiens ATE1; Mus musculus Ate1; Saccharomyces cerevisiae S288C ATE1; Arabidopsis thaliana ATE1, ATE2]: L-arginyl-[tRNAArg] + N-terminal L-glutamyl-[protein] = tRNAArg + N-terminal L-arginiyl-L-glutamyl-[protein] + H+
   note: natural substrates, nucleotide, protein
   ids: MetaCyc RXN-17888
- arginyltransferase (EC 2.3.2.8) [Homo sapiens ATE1; Mus musculus Ate1; Saccharomyces cerevisiae S288C ATE1; Arabidopsis thaliana ATE1, ATE2]: L-arginyl-[tRNAArg] + N-terminal L-aspartyl-[protein] = tRNAArg + N-terminal L-arginiyl-L-aspartyl-[protein] + H+
   note: natural substrates, nucleotide, protein
   ids: MetaCyc RXN-17889
- arginyltransferase (EC 2.3.2.8) [Homo sapiens ATE1; Mus musculus Ate1; Saccharomyces cerevisiae S288C ATE1; Arabidopsis thaliana ATE1, ATE2]: L-arginyl-[tRNAArg] + N-terminal 3-sulfino-L-alanyl-[protein] = tRNAArg + N-terminal L-arginiyl-3-sulfino-L-alanyl-[protein] + H+
   note: natural substrates, nucleotide, protein
   ids: MetaCyc RXN-17890
- arginyltransferase (EC 2.3.2.8) [Homo sapiens ATE1; Mus musculus Ate1; Saccharomyces cerevisiae S288C ATE1; Arabidopsis thaliana ATE1, ATE2]: L-arginyl-[tRNAArg] + N-terminal 3-sulfo-L-alanyl-[protein] = tRNAArg + N-terminal L-arginiyl-3-sulfo-L-alanyl-[protein] + H+
   note: natural substrates, nucleotide, protein
   ids: MetaCyc RXN-17891
- acylaminoacyl-peptidase (EC 3.4.19.1) [Homo sapiens APEH; Mus musculus Apeh; Arabidopsis thaliana AARE]: N-terminal-Nalpha-acetyl-L-methionyl-L-asparaginyl-[protein] + H2O = N-terminal L-asparaginyl-[protein] + N-acetyl-L-methionine
   note: natural substrates, protein
   ids: MetaCyc RXN-17892
- acylaminoacyl-peptidase (EC 3.4.19.1) [Homo sapiens APEH; Mus musculus Apeh; Arabidopsis thaliana AARE]: N-terminal Nalpha-acetyl-L-methionyl-L-glutaminyl-[protein] + H2O = N-terminal L-glutaminyl-[protein] + N-acetyl-L-methionine
   note: natural substrates, protein
   ids: MetaCyc RXN-17893
Gene names in square brackets are Swiss-Prot proteins with that EC number.